A biochemical reaction

Equation:
L-Leucyl-tRNA + Protein <=> tRNA(Leu) + L-Leucyl-protein

Compounds:
* Protein (C00017, C2H4NO2R(C2H2NOR)n)
* tRNA(Leu) (C01645)
* L-Leucyl-tRNA (C02047, C21H32N6O11PR(C5H8O6PR)n)
* L-Leucyl-protein (C02429)

Substrate-product pairs:
* tRNA(Leu) / L-Leucyl-tRNA (RC00055)
* Protein / L-Leucyl-protein (RC00064)

This reaction is L-leucyl-tRNA(Leu):protein leucyltransferase.
KEGG reaction R03813

Enzymes:
* lysine/arginine leucyltransferase (EC 2.3.2.6)

Orthologs:
* leucyl/phenylalanyl-tRNA---protein transferase (aat, K00684): E. coli aat
